Organism: Bacillus cereus (strain ATCC 10987 / NRS 248)

Member: Glycogen synthase, gene glgA (BCE_5025), UniProt Q72YJ6, EC 2.4.1.21
  [(1->4)-alpha-D-glucosyl](n) + ADP-alpha-D-glucose = [(1->4)-alpha-D-glucosyl](n+1) + ADP + H(+) [RHEA:18189]
  Evidence for the pathway: by sequence model
Member: 1,4-alpha-glucan branching enzyme GlgB, gene glgB (BCE_5028), UniProt Q72YJ3, EC 2.4.1.18
  Transfers a segment of a (1->4)-alpha-D-glucan chain to a primary hydroxy group in a similar glucan chain.
  Function: Catalyzes the formation of the alpha-1,6-glucosidic linkages in glycogen by scission of a 1,4-alpha-linked oligosaccharide from growing alpha-1,4-glucan chains and the subsequent attachment of the oligosaccharide to the alpha-1,6 position.
  Evidence for the pathway: by sequence model
Member: Glucose-1-phosphate adenylyltransferase, gene glgC (BCE_5027), UniProt Q72YJ4, EC 2.7.7.27
  alpha-D-glucose 1-phosphate + ATP + H(+) = ADP-alpha-D-glucose + diphosphate [RHEA:12120]
  Evidence for the pathway: by sequence model

Pathway: glycogen biosynthesis (glycan biosynthesis) in Bacillus cereus (strain ATCC 10987 / NRS 248).
